Acetylcholinesterase (AchE) Inhibition leads to Respiratory distress/arrest
Key event relationship 450, AOP-Wiki
Upstream event: Acetylcholinesterase (AchE) Inhibition
Downstream event: Respiratory distress/arrest

Part of:
- Acetylcholinesterase inhibition leading to acute mortality (AOP 16)

Description:
-
Acetylcholinesterase (AchE) inhibition leads to respiratory distress and arrest via increased cholinergic signalling. AchE inhibition leads to accumulation of acetylcholine (Ach) within neural synaptic clefts and neuromuscular junctions. Respiratory failure follows as a consequence of a multifactor process resulting from physiological functions associated with both muscarinic and nicotinic cholinergic signalling. This process includes a direct depressant effect on the brain stem respiratory center, airway constriction, increased mucus secretion in the airways, and respiratory musculature paralysis (review in Carey, 2013).

Biological plausibility:
-
Respiratory failure involves central apnea as well as pulmonary dysfunction. Multiple mechanisms, including afferent pathways, central respiratory networks, and efferent pathways are involved (Carey 2013). From Costa, “When death occurs, this is believed to be due to respiratory failure as a result of inhibition of respiratory centers in the brainstem, bronchoconstriction, and increased bronchial secretion, and flaccid paralysis of respiratory muscles (Gallo and Lawryk, 1991; Lotti, 2000, 2010).”
-
Central apnea- Ach is important in respiration; most aspects of respiratory control are influenced by cholinergic mechanisms. Central control of respiration occurs via a respiratory oscillator with both feedback and feed-forward afferent and efferent pathways. Cholinergic mechanisms contribute to chemosensitivity, efferent airway signaling, sub-mucosal glands, vagal afferent signaling, and rhythm generation (Carey 2013).
-
Pulmonary function- Effects causing impairment of respiration include bronchoconstriction, changes in pulmonary blood flow, pulmonary edema, and bronchorrhea (Carey 2013).
-
Acute respiratory failure is the cause of death in most cases of poisoning with AChE inhibitors; however, the overall clinical picture can be complicated by a delayed intermediate syndrome, pneumonitis/pneumonia, the specific poisoning agent, as well as interactions with other chemical exposures (Hulse et al., 2014).

Empirical evidence:
Mammals
-
In a study of suicidal ingestion of organophosphorus insecticides, 14 of 52 cases with paralysis had type 2 respiratory paralysis, that appeared later and was not present on admission, indicating nicotinic rather than muscarinic effects predominating (Wadia 1974).
-
In a clinical study of 52 patients diagnosed with organophosphate or carbamate poisoning, 27 subjects developed Type I and 7 had Type II respiratory failure. Mechanical ventilation was required in 31 subjects (Goswamy 1994).
-
In a study of 80 subjects hospitalized for OP poisoning and treated with intravenous atropine and pralidoxime, the mortality rate was 18% in patients treated with pralidoxime, while patients without pralidoxime had a mortality rate of 21%. Ten patients were mechanically ventilated and the mortality rate was 50%. In patients without ventilation the mortality rate was 11.7% (Noshad 2007).
-
A study on dichlorvos-induced acute lung injury in swine showed that anti-cholinergic treatment reduced wet to dry weight ratio of pulmonary tissue, apoptosis index, and mitigated injury to the structure of lung. Measures of acute lung injury were cardiac index and pulmonary vascular resistance indices (Cui 2013).
-
Another indicator for oxygenation problems, OI, was significantly downregulated (P <0.01) in the group exposed to dichlorvos; this may be a sign of partial anatomic shunting, ventilation/perfusion mismatch, and disturbance of gas diffusion from the “pulmonary alveolar capillary barrier” in OP poisoning (Karbing 2007 in Cui 2013).
-
Acute dichlorvos toxicity caused damage to pulmonary tissue, including interstitial and alveolar edema, but treatment with atropine and PHC had protective effects.
-
A study of OP exposure in cats, dogs, rabbits, monkeys, sheep, goats, mice, rats, and guinea pigs found the predominant effect of anticholinesterase poisoning to be respiratory failure. It was postulated that multiple mechanisms caused respiratory failure, namely bronchoconstriction, neuromuscular block, and central respiratory failure (De Candole 1953).
-
Rabbits dosed with sarin showed narrowing of the bronchi at all dosage levels.
-
The height of the tetanic response of the diaphragm to stimulation of the phrenic nerve was reduced, and the diaphragm ceased to respond tetanically ten seconds after injection.
-
At 40 ug/kg, impulse traffic in the phrenic nerve rapidly diminished, with no further traffic after diaphragm contractions have stopped, indicating that respiratory motor neurons have ceased firing and that diaphragm paralysis results from central action rather than peripheral (De Candole 1953).
Fish
-
A study of the overall respiratory-cardiovascular responses of rainbow trout to acutely lethal concentrations of malathion and carbaryl showed immediate decreases in oxygen utilization and heart rate. Ventilation volume increased, but oxygen consumption did not. A moderate to low increase in ventilation volume and oxygen consumption was followed at 50 to 60% survival time by sudden decreases in ventilation volume and oxygen consumption until death. Ventilation rate, oxygen utilization and heart rate showed a steady downward trend over the entire survival period (McKim et al., 1987b).
​Birds
-
Within one hour of exposure of broiler chicks to dichlorvos or diazinon symptoms indicative of cholinergic poisoning were observed including respiratory difficulty (gasping), tremors and convulsions (Al-Zubaidy et al. 2011.

Quantitative understanding:
- Symptoms of respiratory failure varied with the species studied, drugs used, and administered dose (De Candole).

Taxonomic applicability:
-
The effects of anticholinesterase drugs on respiratory response varied by species. In rabbits, respiratory failure resulted from a combined central respiratory response with neuromuscular block at the diaphragm, while bronchoconstriction was less severe. Cats showed immediate bronchoconstriction and consequent anoxia, followed by central respiratory effects. In monkeys, respiratory failure was almost entirely caused by inhibition of central respiratory mechanism (De Candole).
-
Studies across multiple species show that the relative role of local pulmonary effects, central respiratory depression, and respiratory muscle paralysis may vary, but the central effects predominate in nonhuman primates (and by extension humans). Maintenance of ventilation and treatment with muscarinic blockers and reactivating agents are shown to reduce mortality in animal studies and continue to be the standard clinical treatment (Hulse et al., 2014).
-
In fish, the mechanism for respiratory-cardiovascular response in fish is likely explained by a decrease in respiratory surface area of the gills, or vasoconstriction. AChE inhibition in the gills would result in continuous stimulation at neuromuscular junctions, causing arterial sphincters to constrict and reduced blood flow to secondary lamellae. Oxygen utilization decreased as a result (McKim).
-
In birds, respiratory failure occurs after continued cholinergic stimulation exhausts the respiratory muscles. Other respiratory symptoms include muscle tremors and increased respiratory tract secretions (Blackwell's Five-Minute Veterinary Consult: Avian).

References:
-
Al‐Zubaidy, M.H.I., Mousa, Y.J., Hasan, M.M., Mohammad, F.K. 2011. Acute toxicity of veterinary and agricultural formulations of organophosphates dichlorvos and diazinon in chicks. Arh Hig Rada Toksikol 62:317–323.
-
Carey, J.L., Dunn, C., Gaspari, R.J. 2013. Central respiratory failure during acute organophosphate poisoning. Respiratory Physiology & Neurobiology. 189(2), 403-410.
-
Costa. Toxic effects of pesticides. In Casarett and Doull's Toxicology: The Basic Science of Poisons. 9th ed. pp 1055-1106.
-
Cui,J., C.S. Li, X.H. He, and Y.G. Song. 2013. Protective Effects of Penehyclidine Hydrochloride on Acute Lung Injury Caused by Severe Dichlorvos Poisoning in Swine. Chin. Med. J.126(24): 4764-4770.
-
De Candole, C.A., Douglas, W.W., Evans, C.L., Holmes, R., Spencer, K.E., Torrance, R.W., Wilson, K.M. 1953. The failure of respiration in death by anticholinesterase poisoning. Br J Pharmacol Chemother. 8(4):466-75.
-
Eddleston M, Mohamed F, Davies JO, Eyer P, Worek F, Sheriff MH, Buckley NA. 2006. Respiratory failure in acute organophosphorus pesticide self-poisoning. QJM. 99(8):513-22.
-
Giyanwani PR, Zubair U, Salam O, Zubair Z., Respiratory Failure Following Organophosphate Poisoning: A Literature Review. Cureus. 2017 Sep 3;9(9):e1651. doi: 10.7759/cureus.1651.
-
Goswamy, R., Chaudhuri, A., Mahashur, A.A. 1994. Study of respiratory failure in organophosphate and carbamate poisoning. Heart Lung. 23(6):466-72.
-
Graham, J.E. 2016. Blackwell's Five-Minute Veterinary Consult: Avian.
-
Hulse, E.J., Davies, J.O., John Simpson, A., Sciuto, A.M., Eddleston, M. 2013. Respiratory Complications of Organophosphorus Nerve Agent and Insecticide Poisoning. Implications for Respiratory and Critical Care. American Journal of Respiratory and Critical Care Medicine. 190(12).
-
McKim, J.M., Schmieder, P.K., Niemi, G.J., Carlson, R.W., Henry, T.R. 1987. Use of respiratory‐cardiovascular responses of rainbow trout (Salmo gairdneri) in identifying acute toxicity syndromes in fish: Part 2. Malathion, carbaryl, acrolein, and benzaldehyde. Environ Toxicol Chem 6:313–328.
-
Noshad, H., Ansarin, K., Ardalan, M.R., Ghaffari, A.R., Safa, J., Nezami, N. 2007 Respiratory failure in organophosphate insecticide poisoning. Saudi Med J. 28(3):405-7.
-
Rivera JA1, Rivera M., Organophosphate poisoning. Bol Asoc Med P R. 1990 Sep;82(9):419-22.
-
Shao, X. M., & Feldman, J. L. 2009. Central cholinergic regulation of respiration: nicotinic receptors. Acta pharmacologica Sinica, 30(6), 761–770.
-
Wadia, R. S., Sadagopan, C., Amin, R. B., and Sardesai, H.V. 1974. Neurological manifestations of organophosphorus insecticide poisoning. J Neurol Neurosurg Psychiatry. 37(7): 841–847.